# MELANOCORTIN signalling
Organism: Homo sapiens
Source: CellChatDB v2

Ligand -> receptor pairs (+ joins subunits):
POMC -> MC1R (secreted signaling; KEGG: hsa04080)
POMC -> MC2R (secreted signaling; KEGG: hsa04080)
POMC -> MC3R (secreted signaling; KEGG: hsa04080; PMID 11024027)
POMC -> MC4R (secreted signaling; KEGG: hsa04080; PMID 11024027)
POMC -> MC5R (secreted signaling; KEGG: hsa04080)

Soluble antagonists: AGRP
Ligand-side genes: POMC (Pro-opiomelanocortin)
Receptor genes: MC1R (Melanocyte-stimulating hormone receptor); MC2R (Adrenocorticotropic hormone receptor); MC3R (Melanocortin receptor 3); MC4R (Melanocortin receptor 4); MC5R (Melanocortin receptor 5)